Niacin (cpd00218) in ModelSEED biochemistry

formula C6H4NO2, charge -1, mass 122.0; SMILES O=C([O-])c1cccnc1; InChIKey PVNIIMVLHYAWGP-UHFFFAOYSA-M

Synonyms: 3-Pyridinecarboxylic acid; 3-pyridinecarboxylate; 3-pyridinecarboxylic acid; Nicotinate; Nicotinic acid; niacine; nicamin; nico-400-

KEGG C00253; MetaCyc NIACINE; ChEBI 32544; BiGG nac

Formed in:
- H2O + Nicotinamide <=> NH3 + Niacin (rxn00938, EC 3.5.1.19, 3.5.1.4)
- PPi + Nicotinate ribonucleotide <=> H+ + PRPP + Niacin (rxn01265, EC 2.4.2.11)
- H+ + Quinolinate => CO2 + Niacin (rxn01267)
- Phosphate + Nicotinate D-ribonucleoside <=> H+ + Niacin + Ribose 1-phosphate (rxn01647, EC 2.4.2.1)
- Nicotinate ribonucleotide + Dimethylbenzimidazole <=> H+ + Niacin + alpha-Ribazole 5'-phosphate (rxn02897, EC 2.4.2.21)
- Anatabine => Niacin (rxn04594)
- Niacin [outside] <=> Niacin [inside] (rxn05310)
- Nicotinate ribonucleotide + 5-hydroxybenzimidazole <=> H+ + Niacin + N1-(5-Phospho-alpha-D-ribosyl)-5-hydroxybenzimidazole (rxn10582)
- 3,6-Dihydronicotinic acid => 2 H+ + Niacin (rxn12076)
- H+ [outside] + Niacin [outside] <=> H+ [inside] + Niacin [inside] (rxn12806)
- H2O + Nicotinate ribonucleotide => H+ + ribose-5-phosphate + Niacin (rxn24929, EC 3.2.2.-)
- Nicotine => Niacin + 1-Methylpyrrolinium (rxn28399)
- Nicotinate ribonucleotide => ribose-5-phosphate + Niacin (rxn30965)
- H2O + Nicotinate D-ribonucleoside => H+ + D-Ribose + Niacin (rxn39982)
- Phenol + Nicotinate ribonucleotide => H+ + Niacin + Phenyl 5-phospho-alpha-D-ribofuranoside (rxn40358, EC 2.4.2.55)
- NAADP => H+ + Niacin + 2'-Phospho-cyclic ADP-ribose (rxn40380)
- Adenine + Nicotinate ribonucleotide <=> H+ + Niacin + 7-alpha-D-Ribosyladenine 5'-phosphate (rxn42051)
- Nicotinate ribonucleotide + 5-methoxy-6-methylbenzimidazole <=> H+ + Niacin + 5-methoxy-6-methylbenzimidazole ribotide phosphate (rxn42384)
- Nicotinate ribonucleotide + Benzimidazole <=> H+ + Niacin + N1-(5'-phospho-alpha-D-ribosyl)-benzimidazole (rxn43847)
- Nicotinate ribonucleotide + 1H-benzimidazol-5-ol <=> H+ + Niacin + 5-hydroxybenzimidazole ribotide phosphate (rxn43942)
- Nicotinate ribonucleotide + 5-methoxy-benzimidazole <=> H+ + Niacin + 5-methoxybenzimidazole ribotide phosphate (rxn44112)
- Nicotinate ribonucleotide + p-Cresol => H+ + Niacin + 4-methylphenyl 5-phospho-alpha-D-ribofuranoside (rxn44689)
- Nicotinate ribonucleotide + 2-methyladenine <=> H+ + Niacin + 2-methyladenine ribotide phosphate (rxn45902)
- Nicotinate ribonucleotide + 5-methyl-1H-benzimidazole <=> H+ + Niacin + 5-methylbenzimidazole ribotide phosphate (rxn46713)
- NAADP => Niacin + 2'-phospho-cyclic ADP-ribose (rxn47718)
Consumed in:
- H2O + NADP + Niacin <=> NADPH + H+ + 6-Hydroxynicotinate (rxn01261, EC 1.17.1.5)
- S-Adenosyl-L-methionine + Niacin <=> S-Adenosyl-homocysteine + Gynesine (rxn01262, EC 2.1.1.7)
- UDP-glucose + Niacin <=> UDP + N-Glucosylnicotinate (rxn01263, EC 2.4.1.196)
- Glycine + Niacin <=> H2O + Nicotinurate (rxn01264)
- Niacin => 2-Methyleneglutarate (rxn01266)
- H+ + Niacin + 1-Methylpyrrolinium => CO2 + Nicotine (rxn02053)
- H+ + Niacin + Piperideine => CO2 + Anabasine (rxn03477)
- H2O + ATP + PRPP + Niacin <=> ADP + Phosphate + PPi + Nicotinate ribonucleotide (rxn08981, EC 2.4.2.11, 6.3.4.21)
- ATP + Glycine + Niacin <=> PPi + AMP + H+ + Nicotinurate (rxn11953)
- 0.5 O2 + Niacin => 6-Hydroxynicotinate (rxn12747)
- H+ + Niacin + Piperideine => CO2 + (-)-Anabasine (rxn15519)
- H+ + Niacin + 3,6-Dihydropyridine => CO2 + Anatabine (rxn15639)
- H2O + Niacin + 2 Ferricytochrome <=> 2 H+ + 2 Ferrocytochrome + 6-Hydroxynicotinate (rxn16315, EC 1.17.2.1)
- H2O + Niacin + Oxidized-cytochromes <=> 2 H+ + 6-Hydroxynicotinate + Reduced-cytochromes (rxn20273, EC 1.17.2.1)
- Niacin + UDP-GLUCOSE <=> UDP + N-Glucosylnicotinate (rxn20275, EC 2.4.1.196)
- H2O + Niacin + Acceptor <=> 6-Hydroxynicotinate + Donor-H2 (rxn21664, EC 1.17.99.-)
- NADPH + H+ + Niacin <=> NADP + 3,6-Dihydronicotinic acid (rxn23348)
- H+ + Niacin + D-ribulose-1-P <=> Phosphate + Nicotinate D-ribonucleoside (rxn24928, EC 2.4.2.-)
- NADP + Niacin <=> Nicotinamide + NAADP (rxn39259, EC 2.4.99.20)
- H2O + Niacin + 2 Oxidized-cytochromes <=> 2 H+ + 6-Hydroxynicotinate + 2 Reduced-cytochromes (rxn45880, EC 1.17.2.1)
- H2O + Niacin + 2 Fe(III)-[cytochrome] <=> 2 H+ + 6-Hydroxynicotinate + 2 Fe(II)-[cytochrome] (rxn49792)
- ATP + CoA + Niacin <=> PPi + AMP + nicotinyl-CoA (rxn55660)